alpha-N-glycoloylneuraminosyl-(2->8)-alpha-N-glycoloylneuraminosyl-(2->3)-beta-D-galactosyl-(1->3)-N-acetyl-beta-D-galactosaminyl-(1->4)-beta-D-galactosyl-(1->4)-beta-D-glucosyl-(11')-ceramide(2-)
============================================================

SwissLipids class SLM:000782027.
Parent class: Ganglioside
Formula: C52H82N4O41R2
SMILES: O[C@H]1[C@H]([C@H](O[C@H]([C@@H]1O)O[C@@H]2[C@H](O[C@@H](OC[C@@H]([C@@H](*)O)NC(=O)*)[C@@H]([C@H]2O)O)CO)CO)O[C@H]3[C@@H]([C@H]([C@@H](O)[C@H](O3)CO)O[C@H]4[C@@H]([C@@H](O[C@]5(O[C@]([C@@H]([C@H](C5)O)NC(CO)=O)([C@@H]([C@H](O[C@]6(O[C@]([C@@H]([C@H](C6)O)NC(CO)=O)([C@@H]([C@@H](CO)O)O)[H])C(=O)[O-])CO)O)[H])C([O-])=O)[C@H]([C@H](O4)CO)O)O)NC(C)=O
ChEBI: CHEBI:142085
Subclasses: Ganglioside GD1c(NeuGc/NeuGc)(d18:1(4E)); Ganglioside GD1c(NeuGc/NeuGc)(d18:0); Ganglioside GD1c(NeuGc/NeuGc)(t18:0); Ganglioside GD1c(NeuGc/NeuGc)(d20:0); Ganglioside GD1c(NeuGc/NeuGc)(d20:1(4E))